Pathway figure: LSS improves cognitive function and prevents neuronal injury of AD rats via inhibiting the neuronal apoptosis signaling pathway
Paper: Lychee Seed Saponins Improve Cognitive Function and Prevent Neuronal Injury via Inhibiting Neuronal Apoptosis in a Rat Model of Alzheimer’s Disease. Xiuling Wang, et al. Nutrients. 2017 Feb;9(2):105. PMC5331536, F8
Possible Homo sapiens genes, matched automatically to the figure's text: LSS, BAD, BAX
Possible Mus musculus genes, matched automatically to the figure's text: Lss, Bad, Bax
